Fzd4 (MGI:MGI:108520)
GO-CAM causal activity model. Organism: Mus musculus.

Annotated activities:
- Fzd4 has Wnt receptor activity; input Wnt7b [physical interaction: PMID 16163358]
- Fzd4 acts causally upstream of or within positive regulation of JUN kinase activity [genetic interaction: PMID 15195140]
- Fzd4 acts causally upstream of or within luteinization [mutant phenotype: PMID 16093361]
- Fzd4 acts causally upstream of or within blood vessel development (occurs in cerebellum) [mutant phenotype: PMID 19837032]
- Fzd4 acts causally upstream of or within canonical Wnt signaling pathway (occurs in eye) [genetic interaction: PMID 16163358]
- Fzd4 acts causally upstream of or within cellular response to leukemia inhibitory factor [expression pattern: PMID 20439489]
- Fzd4 acts causally upstream of or within regulation of vascular endothelial growth factor receptor signaling pathway [mutant phenotype: PMID 16093361]
- Fzd4 acts causally upstream of or within locomotion involved in locomotory behavior [mutant phenotype: PMID 11425903]
- Fzd4 acts causally upstream of or within canonical Wnt signaling pathway (occurs in capillary) [genetic interaction: PMID 16163358]
- Fzd4 acts causally upstream of or within progesterone secretion (occurs in serum) [mutant phenotype: PMID 16093361]
- Fzd4 acts causally upstream of or within sensory perception of sound [mutant phenotype: PMID 11425903]
- Fzd4 acts causally upstream of or within retina vasculature morphogenesis in camera-type eye [genetic interaction: PMID 19837032]
- Fzd4 acts causally upstream of or within vasculogenesis (occurs in ovary) [mutant phenotype: PMID 16093361]
- Fzd4 acts causally upstream of or within substrate adhesion-dependent cell spreading [mutant phenotype: PMID 18156211]
- Fzd4 acts causally upstream of or within canonical Wnt signaling pathway [genetic interaction: PMID 16115200]
- Fzd4 has protein binding; input Wnt7b [physical interaction: PMID 15923619]
- Fzd4 has protein binding; input Wnt2b [physical interaction: PMID 21856951]
- Fzd4 has protein binding; input Magi3 [physical interaction: PMID 15195140]
- Fzd4 has protein binding [physical interaction: PMID 18156211]
- Fzd4 has protein binding; input Tsku [physical interaction: PMID 21856951]
Other statements:
- Fzd4 (located in cell-cell junction) [direct assay: PMID 15195140]
- Fzd4 (located in plasma membrane) [direct assay: PMID 18156211]